HYMAI (Homo sapiens): relations recorded in Comparative Toxicogenomics Database
Gene-to-gene relations here were derived automatically, often by joining two papers through a shared chemical. They need not mean that one gene acts on the other.

HYMAI has its expression controlled by NOG [PMID 27188386].
HYMAI is affected by Lactic Acid [PMID 30851411]; all-trans-retinoic acid [PMID 21934132]; benzo[a]pyrene diol epoxide I [PMID 20382639]; butanal [PMID 26079696]; dorsomorphin [PMID 27188386]; formaldehyde [PMID 20655997]; lead(0) [PMID 26115033]; methotrexate [PMID 24449571]; methylmercury chloride [PMID 23179753]; naphthoquinone [PMID 23811387]; progesterone [PMID 18070364]; trichostatin A [PMID 26272509, 27188386]; valproic acid [PMID 29154799].